Regulon: SO1393 regulon
Species: Shewanella sp MR-4
Database: RegPrecise 3
Regulator family: TetR
Regulator locus tag: Shewmr4_2801
Regulog: SO1393 - Shewanellaceae
Regulator type: Transcription factor
Regulation mode: repressor
Size: 2 genes in 2 operons
Method: comparative genomics reconstruction; positions are relative to the first gene's start codon

Regulated operons:
Operon SO1392
  Sites: GGTAGACAACTCAGTCTACT at -208 (score 6.5); GGTAGACAGACTGGTCTACC at -173 (score 6)
  SO1392 (Shewmr4_2802): hypothetical HPP domain-containing protein
Operon SO1393
  Sites: GGTAGACCAGTCTGTCTACC at -98 (score 6); AGTAGACTGAGTTGTCTACC at -63 (score 6.5)
  SO1393 (Shewmr4_2801): Transcriptional regulator, TetR family
